OSBPL9, oxysterol binding protein-like 9 (Macaca mulatta)

Lipid-related gene in the LIPID MAPS Proteome Database (LMP014468). Gene ID 714969.

Alternate names: oxysterol binding protein-like 9;
Map Location: chromosome:1